Target: DAZ2
Organism: Homo sapiens
Identifier: Q13117
Protein name: Deleted in azoospermia protein 2

Regulation collected from pathway and interaction resources:
- E2F4 (Transcription factor E2F4) regulates transcription of DAZ2 [HTRIdb; PMID 17531812]

Intercellular roles and location: intracellular